Pathway figure: Seasonal bias in toll-like receptor (TLR) signalling pathway
Paper: Seasonal immunoregulation in a naturally-occurring vertebrate. Martha Brown, et al. BMC Genomics. 2016;17:369. PMC4870750, Fig. 8
Automatic matches of the figure's words to Homo sapiens gene names (unchecked): MYD88, TIRAP, PIK3CA, IKBKG, IKBKB, NFKB1, FADD, TAB1, IRAK1, TRAF6, IRAK4, MAP3K7, TAB2, TRIL, MAPK3, MAP2K1, TLR5, MAP2K6, RIPK1, MAPK14, IRF5, TLR9, MAPK11, IRF7, IKBKE, TRAF3, SPP1, CTSK, TLR3, TBK1, IRF3

Caption: Seasonal bias in toll-like receptor (TLR) signalling pathway. a Differential winter-summer gene expression in pathway members (based on modified KEGG TLR signalling pathway), demonstrating winter bias in some cases and summer bias in others. Categorization of differential expression is based on overall significance levels in general linear models (LMs) with explanatory terms for site, sex and length (less stringent criteria than used in initial genome-wide analyses). b Principal co-ordinates (PCO) ordination of gene expression in all pathway members, revealing considerable winter-summer discrimination; scatter of individual points against the 3 major axes (PCO-1-3) and concentration ellipsoids containing 50 % of points
